MNXR206104: reaction in the MetaNetX namespace

Reaction: Metronidazole Beta-D-Glucuronide [side 1] = Metronidazole Beta-D-Glucuronide [side 2]
Mass and charge balanced. Transport between compartments.
Compounds:
- Metronidazole Beta-D-Glucuronide (MNXM1560684; vmhM:mtz_glc), C12H16N3O9, charge -1, SMILES CC1=NC=C([N+](=O)[O-])N1CCO[C@H]1O[C@@H](C(=O)[O-])[C@@H](O)[C@@H](O)[C@@H]1O

The same reaction in each source database:
- VMH MTZ_GLCt: Metronidazole Beta-D-Glucuronide [extracellular] => Metronidazole Beta-D-Glucuronide [cytosol]
- VMH MTZ_GLCtex: Metronidazole Beta-D-Glucuronide [extracellular] => Metronidazole Beta-D-Glucuronide [periplasm]
